Organism: Homo sapiens
Source: UniProt keyword, keyword

Members (7690):
- HLA-DRB4, HLA-DRB5, HLA-E, HLA-F, HLA-G, HLA-H, HM13, HMGB1, HMGCLL1, HMGCR, HMOX1, HMOX2, HOMER2, HPCA, HPCAL1, HPD, HPN, HPS6, HPSE, HRAS, HRCT1, HRH1, HRH2, HRH3, HRH4, HRK, HS2ST1, HS3ST2, HS3ST3A1, HS3ST3B1, HS3ST4, HS3ST5, HS3ST6, HS6ST1, HS6ST2, HS6ST3, HSD11B1, HSD17B12, HSD17B2, HSD17B6, HSD17B7, HSD3B1, HSD3B2, HSD3B7, HSP90AA1, HSP90AB1, HSPA8, HTN1, HTR1A, HTR1B
- HTR1D, HTR1E, HTR1F, HTR2A, HTR2B, HTR2C, HTR3A, HTR3B, HTR3C, HTR3D, HTR3E, HTR4, HTR5A, HTR6, HTR7, HTRA1, HTRA2, HVCN1, HYAL2, HYAL3, HYAL4, HYCC1, HYCC2, IBTK, ICA1, ICAM1, ICAM2, ICAM3, ICAM4, ICAM5, ICMT, ICOS, ICOSLG, IDE, IER3, IER3IP1, IFFO1, IFI27, IFI27L1, IFI27L2, IFI6, IFIT5, IFITM1, IFITM10, IFITM2, IFITM3, IFITM5, IFNAR1, IFNAR2, IFNGR1
- IFNGR2, IFNLR1, IGDCC3, IGDCC4, IGF1R, IGF2R, IGFLR1, IGHA1, IGHA2, IGHD, IGHD1-1, IGHE, IGHG1, IGHG2, IGHG3, IGHG4, IGHJ1, IGHM, IGHV1-18, IGHV1-2, IGHV1-24, IGHV1-3, IGHV1-38-4, IGHV1-45, IGHV1-46, IGHV1-58, IGHV1-69, IGHV1-69-2, IGHV1-69D, IGHV1-8, IGHV2-26, IGHV2-5, IGHV2-70, IGHV2-70D, IGHV3-11, IGHV3-13, IGHV3-15, IGHV3-16, IGHV3-20, IGHV3-21, IGHV3-23, IGHV3-30, IGHV3-30-3, IGHV3-30-5, IGHV3-33, IGHV3-35, IGHV3-38, IGHV3-38-3, IGHV3-43, IGHV3-43D
- IGHV3-48, IGHV3-49, IGHV3-53, IGHV3-64, IGHV3-64D, IGHV3-66, IGHV3-7, IGHV3-72, IGHV3-73, IGHV3-74, IGHV3-9, IGHV4-28, IGHV4-30-2, IGHV4-30-4, IGHV4-31, IGHV4-34, IGHV4-38-2, IGHV4-39, IGHV4-4, IGHV4-59, IGHV4-61, IGHV5-10-1, IGHV5-51, IGHV6-1, IGHV7-4-1, IGHV7-81, IGHV8-51-1, IGKC, IGKJ1, IGKV1-12, IGKV1-13, IGKV1-16, IGKV1-17, IGKV1-27, IGKV1-33, IGKV1-37, IGKV1-39, IGKV1-5, IGKV1-6, IGKV1-8, IGKV1-9, IGKV1D-12, IGKV1D-13, IGKV1D-16, IGKV1D-17, IGKV1D-33, IGKV1D-37, IGKV1D-39, IGKV1D-42, IGKV1D-43
- IGKV1D-8, IGKV2-24, IGKV2-28, IGKV2-29, IGKV2-30, IGKV2-40, IGKV2D-24, IGKV2D-26, IGKV2D-28, IGKV2D-29, IGKV2D-30, IGKV2D-40, IGKV3-11, IGKV3-15, IGKV3-20, IGKV3-7, IGKV3D-11, IGKV3D-15, IGKV3D-20, IGKV3D-7, IGKV4-1, IGKV5-2, IGKV6-21, IGKV6D-21, IGKV6D-41, IGLC1, IGLC2, IGLC3, IGLC6, IGLC7, IGLJ1, IGLV1-36, IGLV1-40, IGLV1-44, IGLV1-47, IGLV1-50, IGLV1-51, IGLV10-54, IGLV11-55, IGLV2-11, IGLV2-14, IGLV2-18, IGLV2-23, IGLV2-33, IGLV2-8, IGLV3-1, IGLV3-10, IGLV3-12, IGLV3-16, IGLV3-19
- IGLV3-21, IGLV3-22, IGLV3-25, IGLV3-27, IGLV3-32, IGLV3-9, IGLV4-3, IGLV4-60, IGLV4-69, IGLV5-37, IGLV5-39, IGLV5-45, IGLV5-48, IGLV5-52, IGLV6-57, IGLV7-43, IGLV7-46, IGLV8-61, IGLV9-49, IGSF1, IGSF11, IGSF21, IGSF23, IGSF3, IGSF5, IGSF6, IGSF8, IGSF9, IGSF9B, IHH, IKBIP, IKBKB, IL10RA, IL10RB, IL11RA, IL12RB1, IL12RB2, IL13RA1, IL13RA2, IL15RA, IL17RA, IL17RB, IL17RC, IL17RD, IL17RE, IL18R1, IL18RAP, IL1R1, IL1R2, IL1RAP
- IL1RAPL1, IL1RAPL2, IL1RL1, IL1RL2, IL20RA, IL20RB, IL21R, IL22RA1, IL23R, IL27RA, IL2RA, IL2RB, IL2RG, IL31RA, IL3RA, IL4R, IL5RA, IL6R, IL6ST, IL7R, IL9R, ILDR1, ILDR2, ILK, ILVBL, IMMP1L, IMMP2L, IMMT, IMPG2, INAFM1, INAFM2, INPP4A, INPP5A, INPP5B, INPP5D, INPP5E, INPP5F, INPPL1, INSIG1, INSIG2, INSR, INSRR, INTS1, INTS2, INTS5, INVS, IPCEF1, IQCE, IQGAP1, IRAG1
- IRAG2, IRGM, IRS4, ISLR2, ITCH, ITFG1, ITFG2, ITGA1, ITGA10, ITGA11, ITGA2, ITGA2B, ITGA3, ITGA4, ITGA5, ITGA6, ITGA7, ITGA8, ITGA9, ITGAD, ITGAE, ITGAL, ITGAM, ITGAV, ITGAX, ITGB1, ITGB1BP1, ITGB2, ITGB3, ITGB4, ITGB5, ITGB6, ITGB7, ITGB8, ITLN1, ITM2A, ITM2B, ITM2C, ITPR1, ITPR2, ITPR3, ITPRIP, ITPRIPL1, ITPRIPL2, ITSN1, IYD, IZUMO1, IZUMO1R, IZUMO2, IZUMO3
- JAG1, JAG2, JAGN1, JAK1, JAK2, JAK3, JAKMIP1, JAM2, JAM3, JAML, JKAMP, JMY, JOSD1, JPH1, JPH2, JPH3, JPH4, JSRP1, JTB, JUP, KANK1, KANTR, KARS1, KASH5, KCNA1, KCNA10, KCNA2, KCNA3, KCNA4, KCNA5, KCNA6, KCNA7, KCNAB1, KCNAB2, KCNB1, KCNB2, KCNC1, KCNC2, KCNC3, KCNC4, KCND1, KCND2, KCND3, KCNE1, KCNE2, KCNE3, KCNE4, KCNE5, KCNF1, KCNG1
- KCNG2, KCNG3, KCNG4, KCNH1, KCNH2, KCNH3, KCNH4, KCNH5, KCNH6, KCNH7, KCNH8, KCNIP1, KCNIP2, KCNIP3, KCNIP4, KCNJ1, KCNJ10, KCNJ11, KCNJ12, KCNJ13, KCNJ14, KCNJ15, KCNJ16, KCNJ18, KCNJ2, KCNJ3, KCNJ4, KCNJ5, KCNJ6, KCNJ8, KCNJ9, KCNK1, KCNK10, KCNK12, KCNK13, KCNK15, KCNK16, KCNK17, KCNK18, KCNK2, KCNK3, KCNK4, KCNK5, KCNK6, KCNK7, KCNK9, KCNMA1, KCNMB1, KCNMB2, KCNMB3
- KCNMB4, KCNN1, KCNN2, KCNN3, KCNN4, KCNQ1, KCNQ2, KCNQ3, KCNQ4, KCNQ5, KCNS1, KCNS2, KCNS3, KCNT1, KCNT2, KCNU1, KCNV1, KCNV2, KCT2, KCTD12, KCTD16, KCTD3, KCTD7, KCTD8, KDELR1, KDELR2, KDELR3, KDR, KDSR, KEL, KHDC1, KHDRBS1, KIAA0040, KIAA0319, KIAA0319L, KIAA1549, KIAA1549L, KIAA2013, KICS2, KIDINS220, KIF13A, KIF16B, KIF1A, KIF1B, KIF28P, KIF5B, KIFC3, KIR2DL1, KIR2DL2, KIR2DL3
- KIR2DL4, KIR2DL5A, KIR2DL5B, KIR2DS1, KIR2DS2, KIR2DS3, KIR2DS4, KIR2DS5, KIR3DL1, KIR3DL2, KIR3DL3, KIR3DS1, KIRREL1, KIRREL2, KIRREL3, KISS1R, KIT, KITLG, KL, KLB, KLC2, KLHDC7A, KLHL14, KLHL41, KLRB1, KLRC1, KLRC2, KLRC3, KLRC4, KLRD1, KLRF1, KLRF2, KLRG1, KLRG2, KLRK1, KMO, KMT2E, KNCN, KPNA2, KPTN, KRAS, KREMEN1, KREMEN2, KRIT1, KRT1, KRT10-AS1, KRTCAP2, KRTCAP3, KSR1, KSR2
- KTN1, KXD1, L1CAM, LAG3, LAIR1, LAMP1, LAMP2, LAMP3, LAMP5, LAMTOR1, LAMTOR2, LAMTOR3, LANCL1, LANCL2, LAPTM4A, LAPTM4B, LAPTM5, LARGE1, LARGE2, LASP1NB, LAT, LAT2, LAX1, LAYN, LBP, LBR, LCK, LCLAT1, LCP1, LCT, LCTL, LDAF1, LDHB, LDLR, LDLRAD1, LDLRAD2, LDLRAD3, LDLRAD4, LEMD1, LEMD2, LEMD3, LEPR, LEPROT, LEPROTL1, LETM1, LETM2, LETMD1, LFNG, LGR4, LGR5
- LGR6, LHCGR, LHFPL1, LHFPL2, LHFPL3, LHFPL4, LHFPL5, LHFPL6, LHFPL7, LIFR, LILRA1, LILRA2, LILRA4, LILRA5, LILRA6, LILRB1, LILRB2, LILRB3, LILRB4, LILRB5, LIM2, LIMA1, LIME1, LIMS1, LIMS2, LIN7A, LIN7B, LIN7C, LINC00052, LINC00301, LINC00477, LINC00596, LINC00862, LINC02912, LINGO1, LINGO2, LINGO3, LINGO4, LIPE, LIPH, LIPI, LITAF, LITAFD, LLGL1, LMAN1, LMAN1L, LMAN2, LMAN2L, LMBR1, LMBR1L
- LMBRD1, LMBRD2, LMF1, LMF2, LMTK2, LMTK3, LNPEP, LNPK, LPAR1, LPAR2, LPAR3, LPAR4, LPAR5, LPAR6, LPCAT1, LPCAT2, LPCAT3, LPCAT4, LPGAT1, LPIN1, LPIN2, LPL, LPP, LPXN, LRAT, LRBA, LRCH4, LRFN1, LRFN2, LRFN3, LRFN4, LRFN5, LRIG1, LRIG2, LRIG3, LRIT1, LRIT2, LRIT3, LRP1, LRP10, LRP11, LRP12, LRP1B, LRP2, LRP3, LRP4, LRP5, LRP6, LRP8, LRPPRC
- LRRC1, LRRC15, LRRC19, LRRC24, LRRC25, LRRC26, LRRC3, LRRC32, LRRC37A, LRRC37A2, LRRC37A3, LRRC37B, LRRC38, LRRC3B, LRRC3C, LRRC4, LRRC4B, LRRC4C, LRRC52, LRRC53, LRRC55, LRRC57, LRRC59, LRRC66, LRRC70, LRRC8A, LRRC8B, LRRC8C, LRRC8D, LRRC8E, LRRK1, LRRK2, LRRN1, LRRN2, LRRN3, LRRN4, LRRN4CL, LRRTM1, LRRTM2, LRRTM3, LRRTM4, LRTM1, LRTM2, LSAMP, LSMEM1, LSMEM2, LSP1, LSR, LSS, LST1
- LTA, LTB, LTB4R, LTB4R2, LTBR, LTC4S, LTK, LVRN, LY6D, LY6E, LY6G6C, LY6G6D, LY6G6F, LY6H, LY6K, LY6L, LY6S, LY75, LY9, LYN, LYNX1, LYPD1, LYPD2, LYPD3, LYPD4, LYPD5, LYPD6, LYPD6B, LYPD8, LYPLA1, LYSET, LYSMD3, LYSMD4, LYVE1, LZTR1, LZTS1, M6PR, MACF1, MACO1, MADCAM1, MADD, MAEA, MAG, MAGED1, MAGEE1, MAGI1, MAGI2, MAGI3, MAGT1, MAJIN
- MAL, MAL2, MALL, MALRD1, MAMDC4, MAN1A1, MAN1A2, MAN1B1, MAN1C1, MAN2A1, MAN2A2, MANBAL, MANEA, MANEAL, MANSC1, MANSC4, MAOA, MAOB, MAP1LC3A, MAP1LC3B, MAP1LC3B2, MAP1LC3C, MAP2K1, MAP2K2, MAP3K12, MAP3K13, MAP3K7, MAP4K2, MAP6, MAP7, MAPK1, MAPK10, MAPK3, MAPK8IP1, MAPKAP1, MAPT, MARCHF1, MARCHF11, MARCHF2, MARCHF3, MARCHF4, MARCHF5, MARCHF6, MARCHF8, MARCHF9, MARCKS, MARCKSL1, MARCO, MARK1, MARK2
- MARK3, MARVELD1, MARVELD2, MARVELD3, MAS1, MAS1L, MAST1, MAST2, MATK, MAVS, MBLAC2, MBOAT1, MBOAT2, MBOAT4, MBOAT7, MBP, MBTPS1, MBTPS2, MC1R, MC2R, MC3R, MC4R, MC5R, MCAM, MCC, MCEMP1, MCF2, MCF2L, MCHR1, MCHR2, MCL1, MCOLN1, MCOLN2, MCOLN3, MCTP1, MCTP2, MCU, MCUB, MCUR1, MDGA1, MDGA2, MEAK7, MED28, MEGF10, MEGF11, MEGF8, MEGF9, MELK, MELTF, MEP1A
- MEP1B, MERTK, MEST, MET, METTL25B, MFAP3, MFAP3L, MFF, MFGE8, MFI, MFN1, MFN2, MFNG, MFRP, MFSD1, MFSD10, MFSD11, MFSD12, MFSD13A, MFSD14A, MFSD14B, MFSD14CP, MFSD2A, MFSD2B, MFSD3, MFSD4A, MFSD4B, MFSD5, MFSD6, MFSD6L, MFSD8, MFSD9, MGAM, MGAM2, MGARP, MGAT1, MGAT2, MGAT3, MGAT4A, MGAT4B, MGAT4C, MGAT4D, MGAT5, MGAT5B, MGLL, MGRN1, MGST1, MGST2, MGST3, MIA2
- MIA3, MIB1, MICA, MICAL1, MICALL1, MICALL2, MICB, MICOS10, MICOS13, MICU1, MICU2, MICU3, MIEF1, MIEF2, MIEN1, MIGA1, MIGA2, MILR1, MINAR1, MINAR2, MINPP1, MIOS, MIP, MIR17HG, MISFA, MITD1, MITF, MLANA, MLC1, MLEC, MLIP, MLKL, MLNR, MLST8, MLXIP, MMD, MMD2, MME, MMEL1, MMGT1, MMP14, MMP15, MMP16, MMP17, MMP2, MMP23B, MMP24, MMP25, MOAP1, MOB4
- MOG, MOGAT1, MOGAT2, MOGAT3, MOGS, MON2, MOSMO, MOSPD1, MOSPD2, MOSPD3, MOXD1, MPC1, MPC1L, MPC2, MPDU1, MPDZ, MPEG1, MPHOSPH9, MPIG6B, MPL, MPP1, MPP2, MPP3, MPP7, MPPE1, MPV17, MPV17L, MPV17L2, MPZ, MPZL1, MPZL2, MPZL3, MR1, MRAP, MRAP2, MRAS, MRC1, MRC2, MREG, MRGPRD, MRGPRE, MRGPRF, MRGPRG, MRGPRX1, MRGPRX2, MRGPRX3, MRGPRX4, MRLN, MROH1, MROH7
- MRS2, MS4A1, MS4A10, MS4A12, MS4A13, MS4A14, MS4A15, MS4A18, MS4A2, MS4A3, MS4A4A, MS4A4E, MS4A5, MS4A6A, MS4A6E, MS4A7, MS4A8, MSLN, MSLNL, MSMO1, MSN, MSR1, MSRA, MST1R, MSTO1, MT-ATP6, MT-ATP8, MT-CO1, MT-CO2, MT-CO3, MT-CYB, MT-ND1, MT-ND2, MT-ND3, MT-ND4, MT-ND4L, MT-ND5, MT-ND6, MTARC1, MTARC2, MTCH1, MTCH2, MTCL1, MTCL2, MTCL3, MTDH, MTFP1, MTFR1L, MTG1, MTG2
- MTHFD2L, MTLN, MTM1, MTMR1, MTMR2, MTMR3, MTMR4, MTMR6, MTMR7, MTMR9, MTNAP1, MTNR1A, MTNR1B, MTOR, MTUS1, MTX1, MTX2, MTX3, MUC1, MUC12, MUC13, MUC15, MUC16, MUC17, MUC20, MUC21, MUC22, MUC3A, MUC3B, MUC4, MUCL1, MUCL3, MUL1, MUSK, MVB12A, MVB12B, MX1, MXRA7, MXRA8, MYADM, MYADML2, MYCBPAP, MYH10, MYH7B, MYH9, MYLIP, MYMK, MYMX, MYO10, MYO19
- MYO1C, MYO1G, MYO6, MYO9A, MYOC, MYOF, MYORG, MYOT, MYRF, MYRFL, MYZAP, NAA60, NAAA, NAALAD2, NAALADL1, NAALADL2, NAE1, NAGPA, NALCN, NALF1, NALF2, NAPA, NAPB, NAPEPLD, NAPG, NAT14, NAT8, NAT8B, NAT8L, NAV3, NBAS, NBEA, NCAM1, NCAM2, NCDN, NCEH1, NCF1, NCF4, NCKAP1, NCKAP1L, NCLN, NCMAP, NCR1, NCR2, NCR3, NCR3LG1, NCS1, NCSTN, NDC1, NDE1
- NDFIP1, NDFIP2, NDRG1, NDST1, NDST2, NDST3, NDST4, NDUFA1, NDUFA11, NDUFA12, NDUFA13, NDUFA2, NDUFA3, NDUFA4, NDUFA5, NDUFA6, NDUFA7, NDUFA8, NDUFAF3, NDUFAF4, NDUFAF5, NDUFAF6, NDUFB1, NDUFB10, NDUFB11, NDUFB2, NDUFB3, NDUFB4, NDUFB5, NDUFB6, NDUFB7, NDUFB8, NDUFB9, NDUFC1, NDUFC2, NDUFC2-KCTD14, NDUFS1, NDUFS2, NDUFS3, NDUFS4, NDUFS5, NDUFS6, NDUFS7, NDUFS8, NDUFV1, NDUFV2, NDUFV3, NECAB2, NECAP1, NECAP2
- NECTIN1, NECTIN2, NECTIN3, NECTIN4, NEDD4, NEDD9, NEGR1, NEMP1, NEMP2, NEO1, NETO1, NETO2, NEU1, NEU3, NEU4, NEURL1, NF1, NF2, NFAM1, NFASC, NFE2L1, NFXL1, NGEF, NGFR, NGRN, NHERF1, NHERF2, NHERF4, NHS, NIBAN1, NIBAN2, NINJ1, NINJ2, NIPA1, NIPA2, NIPAL1, NIPAL2, NIPAL3, NIPAL4, NISCH, NKAIN1, NKAIN2, NKAIN3, NKAIN4, NKD1, NKD2, NKG7, NKPD1, NKTR, NLGN1
- NLGN2, NLGN3, NLGN4X, NLGN4Y, NLRP10, NLRP3, NLRP6, NLRX1, NMBR, NME3, NME4, NMNAT2, NMT1, NMT2, NMUR1, NMUR2, NNT, NOA1, NOC4L, NOD1, NOD2, NOL3, NOMO1, NOMO2, NOMO3, NOS1, NOS3, NOSTRIN, NOTCH1, NOTCH2, NOTCH3, NOTCH4, NOX1, NOX3, NOX4, NOX5, NOXA1, NOXO1, NPAP1, NPBWR1, NPBWR2, NPC1, NPC1L1, NPDC1, NPFFR1, NPFFR2, NPHS1, NPHS2, NPIPA1, NPIPB11
- NPIPB12, NPIPB13, NPIPB3, NPIPB4, NPIPB5, NPR1, NPR2, NPR3, NPRL2, NPRL3, NPSR1, NPTN, NPTXR, NPY1R, NPY2R, NPY4R, NPY4R2, NPY5R, NPY6R, NR3C2, NRAC, NRAS, NRBP1, NRCAM, NRG1, NRG2, NRG3, NRG4, NRM, NRN1, NRN1L, NRP1, NRP2, NRROS, NRSN1, NRSN2, NRXN1, NRXN2, NRXN3, NSDHL, NSG1, NSG2, NSMF, NT5E, NTM, NTNG1, NTNG2, NTRK1, NTRK2, NTRK3
- NTSR1, NTSR2, NUCB1, NUCB2, NUMA1, NUMB, NUP107, NUP153, NUP155, NUP205, NUP210, NUP210L, NUP35, NUP42, NUP50, NUP54, NUP58, NUP85, NUP93, NUP98, NUS1, NUTF2, NXPE2, NYNRIN, OBSCN, OCA2, OCIAD2, OCLN, OCRL, OCSTAMP, ODF4, ODR4, OGFOD3, OGT, OLFM2, OLR1, OMA1, OMG, OPA1, OPALIN, OPCML, OPN1LW, OPN1MW, OPN1MW2, OPN1MW3, OPN1SW, OPN3, OPN4, OPN5, OPRD1
- OPRK1, OPRL1, OPRM1, OR10A2, OR10A3, OR10A4, OR10A5, OR10A6, OR10A7, OR10AC1, OR10AD1, OR10AG1, OR10C1, OR10D3, OR10D4P, OR10G2, OR10G3, OR10G4, OR10G6, OR10G7, OR10G8, OR10G9, OR10H1, OR10H2, OR10H3, OR10H4, OR10H5, OR10J1, OR10J3, OR10J4, OR10J5, OR10J6P, OR10K1, OR10K2, OR10P1, OR10Q1, OR10R2, OR10S1, OR10T2, OR10V1, OR10W1, OR10X1, OR10Z1, OR11A1, OR11G2, OR11H1, OR11H12, OR11H2, OR11H4, OR11H6
- OR11H7, OR11L1, OR12D1, OR12D2, OR12D3, OR13A1, OR13C2, OR13C3, OR13C4, OR13C5, OR13C6P, OR13C7, OR13C8, OR13C9, OR13D1, OR13F1, OR13G1, OR13H1, OR13J1, OR14A16, OR14A2, OR14C36, OR14I1, OR14J1, OR14K1, OR14L1, OR1A1, OR1A2, OR1B1, OR1C1, OR1D2, OR1D4, OR1D5, OR1E1, OR1E2, OR1E3, OR1F1, OR1F12P, OR1F2P, OR1G1, OR1I1, OR1J1, OR1J2, OR1J4, OR1K1, OR1L1, OR1L3, OR1L4, OR1L6, OR1L8
- OR1M1, OR1N1, OR1N2, OR1P1, OR1Q1, OR1S1, OR1S2, OR2A1, OR2A12, OR2A14, OR2A2, OR2A25, OR2A4, OR2A5, OR2A7, OR2AE1, OR2AG1, OR2AG2, OR2AJ1, OR2AK2, OR2AP1, OR2AT4, OR2B11, OR2B2, OR2B3, OR2B6, OR2B8, OR2C1, OR2C3, OR2D2, OR2D3, OR2F1, OR2F2, OR2G2, OR2G3, OR2G6, OR2H1, OR2H2, OR2I1, OR2J1, OR2J2, OR2J3, OR2K2, OR2L13, OR2L2, OR2L3, OR2L5, OR2L8, OR2M2, OR2M3
- OR2M4, OR2M5, OR2M7, OR2S2, OR2T1, OR2T10, OR2T11, OR2T12, OR2T2, OR2T27, OR2T29, OR2T3, OR2T33, OR2T34, OR2T35, OR2T4, OR2T5, OR2T6, OR2T7, OR2T8, OR2V1, OR2V2, OR2W1, OR2W3, OR2W5P, OR2W6P, OR2Y1, OR2Z1, OR3A1, OR3A2, OR3A3, OR3A4P, OR4A15, OR4A16, OR4A47, OR4A4P, OR4A5, OR4A8, OR4B1, OR4C11, OR4C12, OR4C13, OR4C15, OR4C16, OR4C3, OR4C45, OR4C46, OR4C5, OR4C6, OR4D1
- OR4D10, OR4D11, OR4D2, OR4D5, OR4D6, OR4D9, OR4E1, OR4E2, OR4F15, OR4F17, OR4F21, OR4F3, OR4F4, OR4F5, OR4F6, OR4K1, OR4K13, OR4K14, OR4K15, OR4K17, OR4K2, OR4K3, OR4K5, OR4L1, OR4M1, OR4M2, OR4M2B, OR4N2, OR4N4, OR4N4C, OR4N5, OR4P4, OR4Q2, OR4Q3, OR4S1, OR4S2, OR4X1, OR4X2, OR51A2, OR51A4, OR51A7, OR51B2, OR51B4, OR51B5, OR51B6, OR51C1, OR51D1, OR51E1, OR51E2, OR51F1
- OR51F2, OR51G1, OR51G2, OR51H1, OR51I1, OR51I2, OR51J1, OR51L1, OR51M1, OR51Q1, OR51S1, OR51T1, OR51V1, OR52A1, OR52A4P, OR52A5, OR52B2, OR52B4, OR52B6, OR52D1, OR52E1, OR52E2, OR52E4, OR52E5, OR52E6, OR52E8, OR52H1, OR52I1, OR52I2, OR52J3, OR52K1, OR52K2, OR52L1, OR52L2P, OR52M1, OR52N1, OR52N2, OR52N4, OR52N5, OR52P1, OR52R1, OR52W1, OR52Z1P, OR56A1, OR56A3, OR56A4, OR56A5, OR56B1, OR56B2, OR56B4
- OR5A1, OR5A2, OR5AC1, OR5AC2, OR5AK2, OR5AK3P, OR5AL1, OR5AN1, OR5AP2, OR5AR1, OR5AS1, OR5AU1, OR5B12, OR5B17, OR5B2, OR5B21, OR5B3, OR5BS1, OR5C1, OR5D13, OR5D14, OR5D16, OR5D18, OR5F1, OR5G3, OR5H1, OR5H14, OR5H15, OR5H2, OR5H6, OR5H8, OR5I1, OR5J2, OR5K1, OR5K2, OR5K3, OR5K4, OR5L1, OR5L2, OR5M1, OR5M10, OR5M11, OR5M3, OR5M8, OR5M9, OR5P2, OR5P3, OR5T1, OR5T2, OR5T3
- OR5V1, OR5W2, OR6A2, OR6B1, OR6B2, OR6B3, OR6C1, OR6C2, OR6C3, OR6C4, OR6C6, OR6C65, OR6C68, OR6C70, OR6C74, OR6C75, OR6C76, OR6F1, OR6J1, OR6K2, OR6K3, OR6K6, OR6M1, OR6N1, OR6N2, OR6P1, OR6Q1, OR6S1, OR6T1, OR6V1, OR6X1, OR6Y1, OR7A10, OR7A17, OR7A2P, OR7A5, OR7C1, OR7C2, OR7D2, OR7D4, OR7E24, OR7G1, OR7G2, OR7G3, OR8A1, OR8B12, OR8B2, OR8B3, OR8B4, OR8B8
- OR8D1, OR8D2, OR8D4, OR8G1, OR8G2P, OR8G3, OR8G5, OR8H1, OR8H2, OR8H3, OR8I2, OR8J1, OR8J2, OR8J3, OR8K1, OR8K3, OR8K5, OR8S1, OR8U1, OR8U3, OR8U8, OR8U9, OR9A1P, OR9A2, OR9A4, OR9G1, OR9G4, OR9G9, OR9H1, OR9I1, OR9K2, OR9Q1, OR9Q2, ORAI1, ORAI2, ORAI3, ORMDL1, ORMDL2, ORMDL3, OSBP, OSBP2, OSBPL11, OSBPL2, OSBPL3, OSBPL5, OSBPL6, OSBPL7, OSBPL8, OSBPL9, OSCAR
- OSCP1, OSMR, OST4, OSTC, OSTM1, OTOA, OTOF, OTOG, OTOP1, OTOP2, OTOP3, OTULINL, OXA1L, OXER1, OXGR1, OXTR, P0DOX2, P0DOX3, P0DOX4, P0DOX5, P0DOX6, P0DOX7, P0DOX8, P2RX1, P2RX2, P2RX3, P2RX4, P2RX5, P2RX6, P2RX7, P2RY1, P2RY10, P2RY11, P2RY12, P2RY13, P2RY14, P2RY2, P2RY4, P2RY6, P2RY8, P4HB, P4HTM, PACC1, PACSIN1, PACSIN2, PACSIN3, PAFAH1B1, PAFAH2, PAG1, PAK1
- PAK2, PALM, PALM2AKAP2, PALM3, PALS1, PALS2, PAM, PAM16, PANX1, PANX2, PANX3, PAPPA-AS1, PAQR3, PAQR4, PAQR5, PAQR6, PAQR7, PAQR8, PAQR9, PARD3, PARD3B, PARD6A, PARD6B, PARD6G, PARK7, PARL, PARM1, PARP16, PARVA, PARVB, PARVG, PATJ, PCDH1, PCDH10, PCDH11X, PCDH11Y, PCDH12, PCDH15, PCDH17, PCDH18, PCDH19, PCDH20, PCDH7, PCDH8, PCDH9, PCDHA1, PCDHA10, PCDHA11, PCDHA12, PCDHA13
- PCDHA2, PCDHA3, PCDHA4, PCDHA5, PCDHA6, PCDHA7, PCDHA8, PCDHA9, PCDHAC1, PCDHAC2, PCDHB1, PCDHB10, PCDHB11, PCDHB12, PCDHB13, PCDHB14, PCDHB15, PCDHB16, PCDHB18P, PCDHB2, PCDHB3, PCDHB4, PCDHB5, PCDHB6, PCDHB7, PCDHB8, PCDHB9, PCDHGA1, PCDHGA10, PCDHGA11, PCDHGA12, PCDHGA2, PCDHGA3, PCDHGA4, PCDHGA5, PCDHGA6, PCDHGA7, PCDHGA8, PCDHGA9, PCDHGB1, PCDHGB2, PCDHGB3, PCDHGB4, PCDHGB5, PCDHGB6, PCDHGB7, PCDHGC3, PCDHGC4, PCDHGC5, PCMTD1
- PCNX1, PCNX2, PCNX3, PCNX4, PCSK4, PCSK5, PCSK6, PCSK7, PCYT1A, PDCD1, PDCD10, PDCD1LG2, PDCD6, PDE2A, PDE3A, PDE3B, PDE4A, PDE4B, PDE4D, PDE6A, PDE6B, PDE6C, PDE6D, PDE9A, PDGFC, PDGFRA, PDGFRB, PDIA6, PDLIM4, PDPK1, PDPK2P, PDPN, PDXP, PDZD11, PDZD8, PDZK1, PDZK1IP1, PEAR1, PECAM1, PEDS1, PEF1, PEG10, PEMT, PERP, PET100, PEX1, PEX10, PEX11A, PEX11B, PEX11G
- PEX12, PEX13, PEX14, PEX16, PEX19, PEX2, PEX26, PEX3, PEX5L, PEX6, PGAM5, PGAP1, PGAP2, PGAP3, PGAP4, PGAP6, PGCKA1, PGLYRP2, PGM5, PGR, PGRMC1, PGRMC2, PHACTR2, PHB1, PHB2, PHEX, PHKA1, PHKA2, PHKB, PHLDA2, PHLDA3, PHLDB2, PHLPP1, PHLPP2, PHTF1, PHTF2, PI4K2A, PI4K2B, PI4KA, PI4KB, PIANP, PICALM, PICK1, PIEZO1, PIEZO2, PIGA, PIGB, PIGBOS1, PIGC, PIGF
- PIGG, PIGK, PIGL, PIGM, PIGN, PIGO, PIGP, PIGQ, PIGR, PIGS, PIGT, PIGU, PIGV, PIGW, PIGX, PIGY, PIGZ, PIK3AP1, PIK3C2A, PIK3C2B, PIK3C2G, PIK3CG, PIK3IP1, PIK3R4, PIK3R5, PIK3R6, PIKFYVE, PILRA, PILRB, PIM1, PINK1, PIP4K2A, PIP4K2B, PIP4P1, PIP4P2, PIP5K1A, PIP5K1B, PIP5K1C, PIP5KL1, PIRT, PISD, PITPNB, PITPNM1, PITPNM2, PITPNM3, PJA2, PJVK, PKD1, PKD1L1, PKD1L2
- PKD1L3, PKD2, PKD2L1, PKD2L2, PKDREJ, PKHD1, PKHD1L1, PKMYT1, PKN1, PKN2, PKP1, PKP3, PKP4, PLA2G15, PLA2G2A, PLA2G2F, PLA2G3, PLA2G4A, PLA2G4B, PLA2G4C, PLA2G4D, PLA2G4E, PLA2G4F, PLA2G5, PLA2G6, PLA2R1, PLAAT1, PLAAT2, PLAAT3, PLAAT4, PLAUR, PLB1, PLCB1, PLCB3, PLCB4, PLCD3, PLCD4, PLCE1, PLCG2, PLCH1, PLCH2, PLD1, PLD2, PLD3, PLD4, PLD5, PLD6, PLEK2, PLEKHA1, PLEKHA2
- PLEKHA3, PLEKHA4, PLEKHA8, PLEKHB1, PLEKHB2, PLEKHF2, PLEKHG4B, PLEKHG5, PLEKHH2, PLEKHM1, PLEKHM2, PLEKHM3, PLEKHN1, PLEKHO1, PLET1, PLGRKT, PLIN2, PLIN3, PLIN4, PLLP, PLN, PLOD1, PLOD2, PLOD3, PLP1, PLP2, PLPP1, PLPP2, PLPP3, PLPP4, PLPP5, PLPP6, PLPP7, PLPPR1, PLPPR2, PLPPR3, PLPPR4, PLPPR5, PLSCR1, PLSCR2, PLSCR3, PLSCR4, PLVAP, PLXDC1, PLXDC2, PLXNA1, PLXNA2, PLXNA3, PLXNA4, PLXNB1
- PLXNB2, PLXNB3, PLXNC1, PLXND1, PMEL, PMEPA1, PMIS2, PML, PMP22, PMPCA, PNKD, PNLDC1, PNLIPRP2, PNPLA2, PNPLA3, PNPLA6, PNPLA7, PNPLA8, PNPT1, PODXL, PODXL2, POM121, POM121C, POMGNT1, POMGNT2, POMK, POMP, POMT1, POMT2, PON2, POPDC1, POPDC2, POPDC3, POR, PORCN, POTED, PPIP5K1, PPL, PPM1A, PPM1B, PPM1G, PPM1L, PPOX, PPP1R14C, PPP1R15A, PPP1R16A, PPP1R16B, PPP1R3A, PPP1R3F, PPP1R9B
- PPP2R1A, PPP2R2B, PPP3CA, PPP3R1, PPP5C, PRAF2, PRAME, PRCD, PREB, PREX1, PRF1, PRICKLE1, PRICKLE2, PRICKLE3, PRIMA1, PRKACA, PRKACB, PRKAR1A, PRKAR1B, PRKAR2A, PRKAR2B, PRKCA, PRKCB, PRKCD, PRKCE, PRKCG, PRKCI, PRKCQ, PRKCZ, PRKD1, PRKD2, PRKD3, PRKG2, PRKN, PRLHR, PRLR, PRMT1, PRMT8, PRND, PRNP, PROCR, PROKR1, PROKR2, PROM1, PROM2, PRPH2, PRR7, PRRG1, PRRG2, PRRG3
- PRRG4, PRRT1, PRRT1B, PRRT2, PRRT3, PRRT4, PRSS21, PRSS41, PRSS42P, PRSS55, PRSS8, PRTG, PRTN3, PRX, PSCA, PSD, PSD2, PSD3, PSD4, PSEN1, PSEN2, PSENEN, PSKH1, PSMC1, PSTPIP1, PSTPIP2, PTAFR, PTCH1, PTCH2, PTCHD1, PTCHD3, PTCHD4, PTCRA, PTDSS1, PTDSS2, PTGDR, PTGDR2, PTGDS, PTGER1, PTGER2, PTGER3, PTGER4, PTGES, PTGES2, PTGFR, PTGFRN, PTGIR, PTGIS, PTGS1, PTGS2
- PTH1R, PTH2R, PTK2, PTK2B, PTK6, PTK7, PTOV1, PTP4A1, PTP4A2, PTP4A3, PTPMT1, PTPN1, PTPN2, PTPN3, PTPN4, PTPN5, PTPRA, PTPRB, PTPRC, PTPRCAP, PTPRD, PTPRE, PTPRF, PTPRG, PTPRH, PTPRJ, PTPRK, PTPRM, PTPRN, PTPRN2, PTPRO, PTPRQ, PTPRR, PTPRS, PTPRT, PTPRU, PTPRZ1, PTRH2, PTTG1IP, PTTG1IP2, PVR, PVRIG, PXDNL, PXK, PXMP2, PXMP4, PXYLP1, PYCARD, Q6UWF5, Q8N1Y9
- Q8N9W7, Q9H354, Q9N2J8, Q9N2K0, QPCTL, QRFPR, QRICH1, QRICH2, QSOX1, QSOX2, QTRT1, QTRT2, RAB10, RAB11A, RAB11B, RAB11FIP1, RAB11FIP2, RAB11FIP3, RAB11FIP4, RAB11FIP5, RAB12, RAB13, RAB14, RAB15, RAB17, RAB18, RAB19, RAB1A, RAB1B, RAB1C, RAB20, RAB21, RAB22A, RAB23, RAB24, RAB25, RAB26, RAB27A, RAB27B, RAB28, RAB29, RAB2A, RAB2B, RAB30, RAB31, RAB32, RAB33A, RAB33B, RAB34, RAB35

Category: Membrane (part 2 of 3)